MIBiG BGC0001694: Neoabyssomicin B, Abyssomicin 2, Abyssomicin 4, Neoabyssomicin A

Organism: Streptomyces koyangensis (NCBI taxon 188770)
Biosynthetic class: PKS
Locus: MG243704.1, positions 1-73870. Evidence linking the locus to the compound: Knock-out studies [doi:10.1186/s12934-018-0875-1]
Annotation: completeness complete, quality questionable.

Compounds
- Neoabyssomicin B: C19H22O7, 362.1366 Da; SMILES C[C@H]1CCC(=O)C2=C3[C@@]4(C[C@@H]([C@](O3)([C@H]([C@@H]4/C=C/C(=O)O1)O)C)C)OC2=O; structure evidence: NMR [doi:10.1016/j.tet.2017.07.034]; database ids npatlas:NPA022907
- Abyssomicin 2: C19H22O6, 346.1416 Da; SMILES C[C@H]1CCC(=O)C2=C3O[C@@]4(C)[C@@H](C)C[C@]3(OC2=O)[C@@H](/C=C/C1=O)[C@@H]4O; structure evidence: NMR [doi:10.1016/j.tet.2017.07.034]; database ids npatlas:NPA028394
- Abyssomicin 4: C19H24O7, 364.1522 Da; SMILES C[C@H]1C[C@@]23OC(=O)C4=C2O[C@]1(C)[C@@H](O)[C@@H]3[C@H](O)CC(=O)[C@H](C)CCC4=O; structure evidence: NMR [doi:10.1016/j.tet.2017.07.034]; database ids npatlas:NPA028395
- Neoabyssomicin A: C19H24O8, 380.4000 Da; SMILES C[C@H]1CC/C(=C/2\\[C@@H](CC(=O)O1)[C@H]3[C@@H]([C@@]4([C@H](C[C@]3(C(=O)O4)OC2=O)C)C)O)/O; structure evidence: NMR [doi:10.1016/j.tet.2017.07.034]; database ids pubchem:139590205

Genes, in cluster order
- AVI57408.1 (687 aa, + strand): amino acid permease. predicted role: biosynthetic, additional
- AVI57409.1 (445 aa, + strand): AbmN. predicted role: biosynthetic, additional; domains PCMT
- AVI57410.1 (268 aa, - strand): AbmI. predicted role: regulatory
- AVI57411.1 (356 aa, + strand): AbmE2. predicted role: other
- AVI57412.1 (218 aa, - strand): AbmU
- AVI57413.1 (256 aa, - strand): AbmK. predicted role: biosynthetic, additional; domain order ACPS
- AVI57414.1 (281 aa, - strand): AbmL
- AVI57415.1 (560 aa, - strand): AbmF4. predicted role: transport
- AVI57416.1 (298 aa, - strand): AbmF3. predicted role: transport
- AVI57417.1 (413 aa, - strand): AbmM
- AVI57418.1 (313 aa, - strand): AbnF2. predicted role: transport
- AVI57419.1 (546 aa, - strand): AbmF1. predicted role: transport
- AVI57420.1 (331 aa, - strand): AbmJ. predicted role: biosynthetic, additional
- AVI57421.1 (77 aa, - strand): AbmG. predicted role: other
- AVI57422.1 (405 aa, - strand): AbmV. predicted role: biosynthetic, additional; domains p450
- AVI57423.1 (257 aa, - strand): AbmC. predicted role: regulatory
- AVI57424.1 (353 aa, + strand): AbmE1. predicted role: other
- AVI57425.1 (487 aa, + strand): AbmD. predicted role: transport
- AVI57426.1 (343 aa, + strand): AbmA1. predicted role: biosynthetic, additional; domains fabH
- AVI57427.1 (628 aa, + strand): AbmA2. predicted role: biosynthetic, additional; domain order FkbH
- AVI57428.1 (75 aa, + strand): AbmA3. predicted role: biosynthetic, additional; domain order PP-binding
- AVI57429.1 (280 aa, + strand): AbmA4
- AVI57430.1 (373 aa, + strand): AbmA5
- AVI57431.1 (274 aa, + strand): AbmT. predicted role: biosynthetic, additional; domain order Thioesterase
- AVI57432.1 (178 aa, + strand): AbmZ. predicted role: biosynthetic, additional
- AVI57433.1 (6449 aa, + strand): AbmB1. predicted role: biosynthetic; domain order PKS_KS(Hybrid-KS) - PKS_AT - PKS_PP - PKS_KS(Modular-KS) - PKS_AT - PKS_DH - PKS_KR - PKS_PP - PKS_KS(Modular-KS) - PKS_AT - PKS_DH - PKS_KR - PKS_PP - PKS_KS(Modular-KS) - PKS_AT - PKS_DH - PKS_KR - ACP - PKS_Docking_Cterm
- AVI57434.1 (4054 aa, + strand): AbmB2. predicted role: biosynthetic; domain order PKS_Docking_Nterm - PKS_KS(Modular-KS) - PKS_AT - PKS_DH - PKS_KR - ACP - PKS_KS(Modular-KS) - PKS_AT - PKS_DH - PKS_ER - PKS_KR - PKS_PP - PKS_Docking_Cterm
- AVI57435.1 (1040 aa, + strand): AbmB3. predicted role: biosynthetic; domain order PKS_Docking_Nterm - PKS_KS(Modular-KS) - PKS_AT - ACP
- AVI57436.1 (942 aa, + strand): AbmH. predicted role: regulatory
- AVI57437.1 (530 aa, - strand): hypothetical protein
- AVI57438.1 (1939 aa, - strand): hypothetical protein
- AVI57439.1 (331 aa, - strand): alcohol dehydrogenase-like protein. predicted role: biosynthetic, additional; domains ADH_N, ADH_zinc_N

References: PMID 29463238, doi:10.1186/s12934-018-0875-1, doi:10.1016/j.tet.2017.07.034